Synapse assembly enabled by gjd2b Drer
Organism: Danio rerio
Type: Gene Ontology causal activity model
Gene products: gjd2b

Activities:
1. activity of gjd2b [PMID 34346310]
   is causally upstream of or within synapse assembly [PMID 34346310]
2. activity of gjd2b [PMID 34346310]
   is causally upstream of or within regulation of dendrite extension [PMID 34346310]
Other statements:
- gjd2b
- molecular_function
- synapse assembly